Automatic matches of the figure's words to Homo sapiens gene names (unchecked): AHR, ARNT, STAR, TSPO

Caption: The bisphenol A-induced synthesis of steroids: The bisphenol A (BPA) spreads out through the membrane and binds the cytosolic multi-protein aryl hydrocarbon receptor (AhR), allowing its release in the cytoplasm by the heat shock protein (hsp)-90. Then the ligand-AhR complex dimerizes with a nuclear protein AhR Nuclear Translocator (ARNT): this process converts the AhR into the high affinity binding DNA form. The binding of the multimiginous complex ligand AhR-ARNT to its specific DNA recognition site stimulates the transcription of these genes with subsequent production of mRNA for cytochrome P450A1. Cytochrome P450A1 activates an adaptive detoxification response and stereogenesis by inducing the conversion of cholesterol into pregnenolone, which in turn will enter the steroid hormone synthesis pathway. In the meantime, the activation of estrogen receptor- alpha, due to the excess of estrogens for the aromatase functioning, induces the activation of steroidogenic acute regulatory protein (STAR) and translocator protein (18 kDa) (TSPO) that in turn enhance the transport of cholesterol across the mitochondrial membrane.
Paper: The Bisphenol A Induced Oxidative Stress in Non-Alcoholic Fatty Liver Disease Male Patients: A Clinical Strategy to Antagonize the Progression of the Disease. Alessandro Federico, et al. Int J Environ Res Public Health. 2020 May;17(10):3369. PMC7277712, Figure 6
Pathway figure: Bisphenol A-induced synthesis of steroids: The bisphenol A (BPA) spreads out through the membrane and binds the cytosolic multi-protein aryl hydrocarbon receptor (AhR), allowing its release in the cytoplasm by the heat shock protein (hsp)-90
